RHEA:77247: [3-methyl-2-oxobutanoate dehydrogenase (2-methylpropanoyl-transferring)]-phosphatase

Enzyme classification: EC 3.1.3.52, [3-methyl-2-oxobutanoate dehydrogenase (2-methylpropanoyl-transferring)]-phosphatase
Equation: O-phospho-L-seryl-[3-methyl-2-oxobutanoate dehydrogenase] + H2O = L-seryl-[3-methyl-2-oxobutanoate dehydrogenase] + phosphate
Participants:
- O-phospho-L-seryl-[3-methyl-2-oxobutanoate dehydrogenase]: GENERIC:13696; reactive part O-phospho-L-serine residue (CHEBI:83421)
- H2O [water]: CHEBI:15377; formula H2O, charge 0; SMILES O
- L-seryl-[3-methyl-2-oxobutanoate dehydrogenase]: GENERIC:13695; reactive part L-serine residue (CHEBI:29999)
- phosphate [hydrogenphosphate]: CHEBI:43474; formula HO4P, charge -2; SMILES O=P([O-])([O-])O
Reaction SMILES (left to right): *N[C@@H](COP(=O)([O-])[O-])C(*)=O.[H]O[H]>>*N[C@@H](CO)C(*)=O.O=P([O-])([O-])O
Status: approved, chemically balanced.
Gene Ontology function: GO:0047385 [3-methyl-2-oxobutanoate dehydrogenase (lipoamide)]-phosphatase activity
Cross-references: MetaCyc 3.1.3.52-RXN; KEGG R03515
Specific form of: O-phospho-L-seryl-[protein] + H2O = L-seryl-[protein] + phosphate (RHEA:20629)

Enzymes curated in Swiss-Prot (5 proteins, 5 organisms):
- Homo sapiens (Human): PPM1K, Protein phosphatase Mn(2+)-dependent 1K (Q8N3J5; physiological direction left-to-right; experimental; PMID:17336929, PMID:22291014, PMID:22589535)
- Bos taurus (Bovine): PPM1K, Protein phosphatase Mn(2+)-dependent 1K (Q2PC20; physiological direction left-to-right; by similarity)
- Mus musculus (Mouse): Ppm1k, Protein phosphatase Mn(2+)-dependent 1K (Q8BXN7; physiological direction left-to-right; by similarity)
- Pongo abelii (Sumatran orangutan) (Pongo pygmaeus abelii): PPM1K, Protein phosphatase Mn(2+)-dependent 1K (Q5R522; physiological direction left-to-right; by similarity)
- Rattus norvegicus (Rat): Ppm1k, Protein phosphatase Mn(2+)-dependent 1K (A6K136; physiological direction left-to-right; by similarity)

Literature: PMID:19411760, PMID:22291014, PMID:17336929
